A mathematical model

Compartments: nuc; ec; cyt; PM; nucMem

Species
- Ran_cyt [cyt]: initial 0
- Ran_nuc [nuc]: initial 10

Reactions
1. NucTransp: Ran_cyt [cyt] <=> Ran_nuc [nuc]
   rate = (Jran * (Ran_cyt - Ran_nuc))
   with Jran = 1 um.s-1
   in nucMem

This is Membrane Flux for meth cell biology (Virtual Cell model, repository virtualcell/vcdb).



cloned from 'Membrane Flux for meth cell biology' owned by user liye
cloned from 'AmendedGeo_MembraneFrap' owned by user tutorial
cloned from 'Membrane Frap' owned by user schaff
cloned from 'Membrane Frap' owned by user frm